Increased, Oncotic Necrosis leads to Increase, Steatohepatitis
Key event relationship 1697, AOP-Wiki
Upstream event: Increased, Oncotic Necrosis
Downstream event: Increase, Steatohepatitis

Part of:
- Inhibition of fatty acid beta oxidation leading to nonalcoholic steatohepatitis (NASH) (AOP 213)